MNXR185362: sn-1 stearoyl-lipid 9-desaturase

Reaction: a 1-(9Z-octadecenoyl)-2-acyl-sn-glycero-3-phosphate (MNXM147914) + 2 Oxidized-ferredoxins (MNXM588581) + 2 H2O (WATER) = a 1-stearoyl 2-acyl-sn-glycerol 3-phosphate (MNXM147915) + 2 Reduced-ferredoxins (MNXM681091) + O2 (MNXM735438)
Not balanced or not checked.
Compounds:
- a 1-(9Z-octadecenoyl)-2-acyl-sn-glycero-3-phosphate (MNXM147914; chebi:145397), C22H38O8P*, charge -2, SMILES [*]C(=O)O[C@H](COC(=O)CCCCCCC/C=C\CCCCCCCC)COP(=O)([O-])[O-]
- Oxidized-ferredoxins (MNXM588581; seedM:cpd27757), Fe2S2*8, charge 6, SMILES [*][*][Fe+3]1([*][*])S[Fe+3]([*][*])([*][*])S1
- H2O (WATER; mnx:WATER), H2O, charge 0, SMILES [H]O[H]
- a 1-stearoyl 2-acyl-sn-glycerol 3-phosphate (MNXM147915; metacycM:1-Stearoyl-L-Phosphatidate), C22H40O8P*, charge -2, SMILES [*]C(=O)O[C@H](COC(=O)CCCCCCCCCCCCCCCCC)COP(=O)([O-])[O-]
- Reduced-ferredoxins (MNXM681091; seedM:cpd28082), Fe2S2*8, charge 5, SMILES [*][*][Fe+2]1([*][*])S[Fe+3]([*][*])([*][*])S1
- O2 (MNXM735438; chebi:15379), O2, charge 0, SMILES O=O
EC numbers: 1.14.19.28 (sn-1 stearoyl-lipid 9-desaturase)

The same reaction in each source database:
- ModelSEED rxn43777: O2 + 2 H+ + 2 Reduced-ferredoxins + 1-Stearoyl-L-Phosphatidate = 2 H2O + 2 Oxidized-ferredoxins + 1-Oleoyl-L-Phosphatidate
